Plasma membrane ATPase 1 (PMA1, YGL008C, UniProt P05030); also called Proton pump 1

Organism: Saccharomyces cerevisiae S288C
EC: 7.1.2.1
Location: Cell membrane; Multi-pass membrane protein
General function: Involved in nucleotide binding
Specific function: The plasma membrane ATPase of plants and fungi is a hydrogen ion pump. The proton gradient it generates drives the active transport of nutrients by H(+)-symport. The resulting external acidification and/or internal alkinization may mediate growth responses

Pathways:
Oxidative phosphorylation (PW002461); Oxidative phosphorylation (ec00190)

Metabolites:
Adenosine triphosphate; hydron; water; phosphate; ADP

Gene Ontology:
Component: cell part; membrane; membrane part; intrinsic to membrane; integral to membrane
Function: ATPase activity; hydrolase activity; substrate-specific transmembrane transporter activity; ion transmembrane transporter activity; ATPase activity, coupled to transmembrane movement of ions; ATPase activity, coupled to transmembrane movement of ions, phosphorylative mechanism; hydrolase activity, acting on acid anhydrides; binding; hydrolase activity, acting on acid anhydrides, catalyzing transmembrane movement of substances; catalytic activity; nucleoside binding; purine nucleoside binding; adenyl nucleotide binding; adenyl ribonucleotide binding; ATP binding; transporter activity; hydrolase activity, acting on acid anhydrides, in phosphorus-containing anhydrides; transmembrane transporter activity; pyrophosphatase activity; nucleoside-triphosphatase activity
Process: transport; cellular nitrogen compound metabolic process; nucleobase, nucleoside, nucleotide and nucleic acid metabolic process; nucleobase, nucleoside and nucleotide metabolic process; nucleoside phosphate metabolic process; ion transport; nucleotide metabolic process; purine nucleotide metabolic process; purine nucleotide biosynthetic process; cation transport; metabolic process; purine nucleoside triphosphate biosynthetic process; purine ribonucleoside triphosphate biosynthetic process; ATP biosynthetic process; establishment of localization; nitrogen compound metabolic process

References:
PMID 3005867, PMID 9169869, PMID 2136852, PMID 2901955, PMID 11875433, PMID 14562106, PMID 14557538, PMID 15665377, PMID 16847258, PMID 17330950, PMID 17287358, PMID 17563356, PMID 18407956